Pathway: UDP-N-acetyl-alpha-D-glucosamine biosynthesis
Organism: Streptococcus suis (strain 05ZYH33)

Class: Nucleotide-sugar biosynthesis

Sub-pathway: N-acetyl-alpha-D-glucosamine 1-phosphate from alpha-D-glucosamine 6-phosphate (route II)
Step 2 of 2: Bifunctional protein GlmU, gene glmU (SSU05_1584), UniProt A4VWR1, EC 2.7.7.23, 2.3.1.157
  alpha-D-glucosamine 1-phosphate + acetyl-CoA = N-acetyl-alpha-D-glucosamine 1-phosphate + CoA + H(+) [RHEA:13725]
  N-acetyl-alpha-D-glucosamine 1-phosphate + UTP + H(+) = UDP-N-acetyl-alpha-D-glucosamine + diphosphate [RHEA:13509]
  Cofactors: Mg(2+)
  Location: Cytoplasm
  Evidence for the pathway: by sequence model

Sub-pathway: UDP-N-acetyl-alpha-D-glucosamine from N-acetyl-alpha-D-glucosamine 1-phosphate
Step 1 of 1: Bifunctional protein GlmU, gene glmU (SSU05_1584), UniProt A4VWR1, EC 2.7.7.23, 2.3.1.157
  alpha-D-glucosamine 1-phosphate + acetyl-CoA = N-acetyl-alpha-D-glucosamine 1-phosphate + CoA + H(+) [RHEA:13725]
  N-acetyl-alpha-D-glucosamine 1-phosphate + UTP + H(+) = UDP-N-acetyl-alpha-D-glucosamine + diphosphate [RHEA:13509]
  Cofactors: Mg(2+)
  Location: Cytoplasm
  Evidence for the pathway: by sequence model
